Gene cluster studied by experiment.
Organism: Bifidobacterium breve
Genome: CP000303.1, 555379-565250
Loci: bbr_0417-bbr_0422
Evidence: microarray, high performance anion exchange chromatography, liquid chromatography and mass spectrometry
PMID: 23199239

Genes in order:

Bbr_0417, 1-1350 (+): signal transduction protein, SBP_bac_1
Bbr_0418, 1571-2533 (+): transporter, TC 3.A.1.1.48
Bbr_0419, 2586-3584 (+): transporter, TC 3.A.1.1.48
Bbr_0420 (lacZ4), 3752-5884 (+): CAZyme, GH42
Bbr_0421, 5928-6983 (+): transcription factor, LacI,DBD-SUPERFAMILY + 0036955
Bbr_0422 (galA), 7179-9872 (+): CAZyme, GH53 + CBM61

Together, these records describe galactooligosaccharide degradation locus of Bifidobacterium breve (PUL0283).